Reaction: (R)-glycerate (MNXM1136254) + 2 H(+) (MNXM1) + NADPH (MNXM738702) = D-glyceraldehyde (MNXM435) + NADP(+) (MNXM5) + H2O (WATER)
Mass and charge balanced.
Compounds:
- (R)-glycerate (MNXM1136254; chebi:16659), C3H5O4, charge -1, SMILES O=C([O-])[C@H](O)CO
- H(+) (MNXM1; mnx:PROTON), H, charge 1, SMILES [H+]
- NADPH (MNXM738702; chebi:57783), C21H26N7O17P3, charge -4, SMILES NC(=O)C1=CN([C@@H]2O[C@H](COP(=O)([O-])OP(=O)([O-])OC[C@H]3O[C@@H](N4C=NC5=C4N=CN=C5N)[C@H](OP(=O)([O-])[O-])[C@@H]3O)[C@@H](O)[C@H]2O)C=CC1
- D-glyceraldehyde (MNXM435; chebi:17378), C3H6O3, charge 0, SMILES O=C[C@H](O)CO
- NADP(+) (MNXM5; chebi:58349), C21H25N7O17P3, charge -3, SMILES NC(=O)C1=CC=C[N+]([C@@H]2O[C@H](COP(=O)([O-])OP(=O)([O-])OC[C@H]3O[C@@H](N4C=NC5=C4N=CN=C5N)[C@H](OP(=O)([O-])[O-])[C@@H]3O)[C@@H](O)[C@H]2O)=C1
- H2O (WATER; mnx:WATER), H2O, charge 0, SMILES [H]O[H]

The same reaction in each source database:
- BiGG: (R)-Glycerate + 2 H+ + Nicotinamide adenine dinucleotide phosphate - reduced = D-Glyceraldehyde + H2O H2O + Nicotinamide adenine dinucleotide phosphate
- KEGG: D-Glyceraldehyde + NADP+ + H2O <=> D-Glycerate + NADPH + H+
- MetaCyc: D-glyceraldehyde + H2O + NADP+ = D-glycerate + NADPH + 2 H+
- Rhea: D-glyceraldehyde + NADP(+) + H2O = (R)-glycerate + NADPH + 2 H(+)
- ModelSEED: H2O + NADP + D-Glyceraldehyde = NADPH + 2 H+ + Glycerate

Names: Alcohol dehydrogenase (glycerol/NADPH utilizing); D-glyceraldehyde:NADP+ oxidoreductase; D-glyceraldehyde dehydrogenase (NADP(+))
EC numbers: 1.2.1.89 (D-glyceraldehyde dehydrogenase (NADP(+)))
Source identifiers: BiGG GLYALDDy, KEGG R10615, MetaCyc RXN-15115, Rhea 40163, ModelSEED rxn40365
MetaNetX MNXR113942
